A biochemical reaction

Equation:
Galactinol + Raffinose <=> Stachyose + myo-Inositol

Compounds:
- myo-Inositol (C00137, C6H12O6)

This reaction is 1-alpha-D-galactosyl-myo-inositol:raffinose galactosyltransferase.
KEGG reaction R06042

Enzymes:
- galactinol---raffinose galactosyltransferase (EC 2.4.1.67)

Orthologs:
- stachyose synthetase (K06611): Arabidopsis STS

Comment:
- Same as: R03418
